dl-Methylephedrine hydrochloride, noscapine and chlorpheniramine maleate
KEGG drug D04323
Also called: Sekiel (TN)

## Properties
* Component: dl-Methylephedrine hydrochloride, Noscapine, Chlorpheniramine maleate

## Efficacy
* Antitussive

## Classification
* Anatomical Therapeutic Chemical (ATC) classification > R RESPIRATORY SYSTEM > R06 ANTIHISTAMINES FOR SYSTEMIC USE > R06A ANTIHISTAMINES FOR SYSTEMIC USE > R06AB Substituted alkylamines > R06AB54 Chlorphenamine, combinations

## Comment
* ATC code: R06AB54

## Cross-references
* PubChem: 17398051
